Organism: Drosophila melanogaster
Source: FlyPhoneDB2

Ligand -> receptor pairs (+ joins subunits):
1. ds -> ft (high rank; annotation)
2. fj -> ft (high rank; annotation)

Ligand-side genes: ds (Protein dachsous); fj (Extracellular serine/threonine protein kinase four-jointed)
Receptor genes: ft (Cadherin-related tumor suppressor)

Signalling family: HIPPO signaling pathway